Asic5 (MGI:MGI:1929259)
Organism: Mus musculus
Type: Gene Ontology causal activity model

Annotated activities:
- Asic5 has ligand-gated sodium channel activity [sequence orthology: PMID 10457052]
- Asic5 acts causally upstream of or within sodium ion transmembrane transport [direct assay: PMID 20656685]
- Asic5 has not ligand-gated sodium channel activity [direct assay: PMID 20656685]
- Asic5 has proton channel activity [direct assay: PMID 20656685]
- Asic5 has sodium channel activity [direct assay: PMID 20656685]
Other statements:
- Asic5 (located in membrane) [curator inference: PMID 20656685]